A compound

## Properties
- Formula: C6H11N3O
- Exact mass: 141.0902
- Mol weight: 141.17

## Reactions
- this compound + 2 NAD+ + H2O <=> L-Histidine + 2 NADH + 2 H+ (R01158, EC 1.1.1.23)
- this compound + NAD+ <=> L-Histidinal + NADH + H+ (R03012, EC 1.1.1.23)
- L-Histidinol phosphate + H2O <=> this compound + Orthophosphate (R03013, EC 3.1.3.15)

## Pathways
- Histidine metabolism (map00340)
- Metabolic pathways (map01100)
- Biosynthesis of secondary metabolites (map01110)
- Biosynthesis of amino acids (map01230)

## Modules
- Histidine biosynthesis, PRPP => histidine (M00026)

Name of this compound: L-Histidinol
KEGG compound C00860

## Cross-references
- CAS: 4836-52-6
- PubChem: 4117
- ChEBI: 16255
- KNApSAcK: C00007479
- PDB-CCD: HSO[PDBj]
- J-GLOBAL: J80.912H
